nintedanib
Rattus norvegicus, Comparative Toxicogenomics Database, MeSH C530716

Effects on cell and tissue processes:
- nintedanib results in decreased cellular metabolic process, in Neuroglia, Cell Line, Tumor (PMID 39284504)
- bafilomycin A inhibits the reaction [nintedanib results in increased vacuole organization], in Neuroglia, Cell Line, Tumor (PMID 39284504)
- nintedanib results in increased vacuole organization, in Neuroglia, Cell Line, Tumor (PMID 39284504)
